Target: SNX14
Organism: Homo sapiens
Identifier: Q9Y5W7
Protein name: Sorting nexin-14

Regulation collected from pathway and interaction resources:
1. AR (Androgen receptor) regulates transcription of SNX14 [HTRIdb; PMID 20610535]

Intercellular roles and location: extracellular, intracellular, ligand, secreted, transmembrane, transmembrane predicted